Pathway: phospholipid metabolism
Organism: Coxiella burnetii (strain RSA 331 / Henzerling II)

Class: Lipid metabolism

Member: Phosphate acyltransferase, gene plsX (COXBURSA331_A0601), UniProt A9NBY2, EC 2.3.1.274
  a fatty acyl-[ACP] + phosphate = an acyl phosphate + holo-[ACP] [RHEA:42292]
  Location: Cytoplasm
  Function: Catalyzes the reversible formation of acyl-phosphate (acyl-PO(4)) from acyl-[acyl-carrier-protein] (acyl-ACP). This enzyme utilizes acyl-ACP as fatty acyl donor, but not acyl-CoA.
  Evidence for the pathway: by sequence model
Member: Glycerol-3-phosphate acyltransferase, gene plsY (COXBURSA331_A1382), UniProt A9NDU9, EC 2.3.1.275
  an acyl phosphate + sn-glycerol 3-phosphate = a 1-acyl-sn-glycero-3-phosphate + phosphate [RHEA:34075]
  Location: Cell inner membrane; Multi-pass membrane protein
  Function: Catalyzes the transfer of an acyl group from acyl-phosphate (acyl-PO(4)) to glycerol-3-phosphate (G3P) to form lysophosphatidic acid (LPA). This enzyme utilizes acyl-phosphate as fatty acyl donor, but not acyl-CoA or acyl-ACP.
  Evidence for the pathway: by sequence model
